E3 ubiquitin ligase: Fbxo5 (F-box protein 5)
Species: Mus musculus
Database: UbiBrowser, known E3 ligase substrates
Description: E3 family: F-box

Substrates (1):
- Rad51 (RAD51 recombinase): PMID 30554948
